Relations of Homo sapiens RFX6 in Comparative Toxicogenomics Database, through Pathway Commons

RFX6 is affected by 4,4'-sulfonyldiphenol [PMID 31601247]; 8-Br-cAMP [PMID 22079614]; S-(1,2-dichlorovinyl)-L-cysteine [PMID 35811015]; all-trans-retinoic acid [PMID 21934132]; benzo[a]pyrene [PMID 27901495, 30157460]; carbamazepine [PMID 25979313]; fonofos [PMID 22847954]; iron dichloride [PMID 35984750]; lipopolysaccharide [PMID 35811015]; paracetamol [PMID 26690555, 30723492]; parathion [PMID 22847954]; terbufos [PMID 22847954]; valproic acid [PMID 25979313].